Relations of Homo sapiens SNORA65 in Comparative Toxicogenomics Database, through Pathway Commons

SNORA65 is affected by benzo[a]pyrene [PMID 32234424]; bisphenol A [PMID 29275510]; cisplatin [PMID 27392435]; doxorubicin [PMID 29803840]; sunitinib [PMID 31533062]; temozolomide [PMID 31758290].